Subunit: ACOT12
Organism: Homo sapiens

Complexes listed under this subunit:
- ACOT12 x3 [PDB; PDB:3b7k]